PSMA7
Type: protein
Organism: Homo sapiens
Identifier: O14818
Protein name: Proteasome subunit alpha type-7

Curated causal relations that act on it:
- RAB7A (Ras-related protein Rab-7a) up-regulates the activity of PSMA7 by binding.
  Evidence (PMID 14998988; Mesocricetus auratus): Rab7 Forms a Complex with the Proteasome -Subunit XAPC. In this study the proteasome alpha-subunit XAPC7 (also known as PSMA7, RC6-1, and HSPC in mammals) was identified to interact specifically with Rab7 and was recruited to multivesicular late endosomes through this interaction.
- ABL1 (Tyrosine-protein kinase ABL1) stabilizes PSMA7 by phosphorylation at Tyr106 (EDPVTVEyITRYIAS).
  Evidence (PMID 25620702; Homo sapiens): PSMA7 degradation is suppressed by c-Abl-mediated tyrosine phosphorylation at Y106
- ABL1 (Tyrosine-protein kinase ABL1) down-regulates PSMA7 by phosphorylation at Tyr153 (QTDPSGTyHAWKANA).
  Evidence (PMID 16678104; Homo sapiens): Proteasome-mediated proteolysis is a primary protein degradation pathway in cells. The present study demonstrates that c-abl and arg (abl-related gene) tyrosine kinases associate with and phosphorylate the proteasome psma7 (alpha4) subunit at tyr-153. Consequently, proteasome-dependent proteolysis is compromised
- ABL2 (Tyrosine-protein kinase ABL2) down-regulates PSMA7 by phosphorylation at Tyr153 (QTDPSGTyHAWKANA).
  Evidence (PMID 16678104; Homo sapiens): Proteasome-mediated proteolysis is a primary protein degradation pathway in cells. The present study demonstrates that c-abl and arg (abl-related gene) tyrosine kinases associate with and phosphorylate the proteasome psma7 (alpha4) subunit at tyr-153. Consequently, proteasome-dependent proteolysis is compromised